Biotin biosynthesis in Anaplasma marginale (strain St. Maries)

Class: Cofactor biosynthesis

Sub-pathway: biotin from 7,8-diaminononanoate
Step 2 of 2: Biotin synthase, gene bioB (AM969), UniProt Q5PA14, EC 2.8.1.6
  (4R,5S)-dethiobiotin + (sulfur carrier)-SH + 2 reduced [2Fe-2S]-[ferredoxin] + 2 S-adenosyl-L-methionine = (sulfur carrier)-H + biotin + 2 5'-deoxyadenosine + 2 L-methionine + 2 oxidized [2Fe-2S]-[ferredoxin] [RHEA:22060]
  Cofactors: [4Fe-4S] cluster, [2Fe-2S] cluster
  Evidence for the pathway: by sequence model
